A lipid-related gene of Arabidopsis thaliana (LIPID MAPS Proteome Database).

EC Number: 3.1.4.4
Summary: member of C2-PLD subfamily
Catalytic Activity: A phosphatidylcholine + H(2)O = choline + a phosphatidate.
Cofactor: Name=Ca(2+); Xref=ChEBI:CHEBI:29108; Note=Ca(2+). Requires micromolar level (PIP2-dependent).;
Enzyme Regulation: Inhibited by neomycin.
Function: Hydrolyzes glycerol-phospholipids at the terminal phosphodiesteric bond. Plays an important role in various cellular processes, including phytohormone action, vesicular trafficking, secretion, cytoskeletal arrangement, meiosis, tumor promotion, pathogenesis, membrane deterioration and senescence. Can use phosphatidylserine but prefers ethanolamine-containing lipids as substrates.
Induction: Activated by wounding, heavy metal, methyl salicylate, osmotic and salt stresses.
Similarity: Belongs to the phospholipase D family. C2-PLD subfamily. {ECO:0000305}.
Similarity: Contains 1 C2 domain. {ECO:0000255 PROSITE- ProRule:PRU00041}.
Similarity: Contains 2 PLD phosphodiesterase domains. {ECO:0000255 PROSITE-ProRule:PRU00153}.
Subcellular Location: Cytoplasm {ECO:0000269 PubMed:10198096}. Membrane {ECO:0000269 PubMed:10198096}; Peripheral membrane protein {ECO:0000269 PubMed:10198096}. Note=Found mainly associated with intracellular membranes but also with mitochondrial membranes, nuclei and clathrin-coated vesicles. Not found in chloroplast.
Tissue Specificity: Highly expressed in roots and flowers, moderately in stems, leaves and seedlings and low in siliques. Not detected in seeds.
KEGG pathways: Endocytosis; Ether lipid metabolism; Glycerophospholipid metabolism
Reactome pathways: Synthesis of PG
GO function: calcium ion binding (IEA); N-acylphosphatidylethanolamine-specific phospholipase D activity (IEA); phospholipase D activity (IEA)
GO process: lipid catabolic process (IEA); phosphatidylcholine metabolic process (IEA)
GO component: cytoplasm (IEA); membrane (IEA)
Domains: C2 domain; Phospholipase D family; Phospholipase D, C-terminal; Phospholipase D, plant; Phospholipase D/Transphosphatidylase

The entry described above is PLDGAMMA3, phospholipase D gamma 3 (Arabidopsis thaliana).